Valine, leucine and isoleucine degradation in Ogataea polymorpha
Subsystem of hanpo-GEM, a genome-scale metabolic model of Ogataea polymorpha. It holds 49 reactions and 23 genes.

- (2S)-2-isopropyl-3-oxosuccinate + H+ -> 4-methyl-2-oxopentanoate + CO2 in the cytoplasm. 2-oxo-4-methyl-3-carboxypentanoate decarboxylation (EC 2.6.1.42), encoded by Hanpo2_15169. KEGG R01652.
- 2-oxoglutarate + L-leucine <-> 4-methyl-2-oxopentanoate + L-glutamate in the cytoplasm. leucine transaminase (EC 2.6.1.42), encoded by Hanpo2_15169. PMID 9748245. KEGG R01090.
- 2-oxoglutarate + L-isoleucine <-> (S)-3-methyl-2-oxopentanoate + L-glutamate in the cytoplasm. isoleucine transaminase (EC 2.6.1.42), encoded by Hanpo2_15169. PMID 8798704. KEGG R02199.
- 2-oxoglutarate + L-valine <-> 3-methyl-2-oxobutanoate + L-glutamate in the cytoplasm. valine transaminase (EC 2.6.1.42), encoded by Hanpo2_15169. PMID 9748245. KEGG R01214.
- (2S)-2-isopropyl-3-oxosuccinate + H+ -> 4-methyl-2-oxopentanoate + CO2 in the mitochondrion. 2-oxo-4-methyl-3-carboxypentanoate decarboxylation (EC 2.6.1.42), encoded by Hanpo2_15169. KEGG R01652.
- 2-oxoglutarate + L-leucine <-> 4-methyl-2-oxopentanoate + L-glutamate in the mitochondrion. leucine transaminase (EC 2.6.1.42), encoded by Hanpo2_15169. PMID 8798704. KEGG R01090.
- 2-oxoglutarate + L-isoleucine <-> (S)-3-methyl-2-oxopentanoate + L-glutamate in the mitochondrion. isoleucine transaminase (EC 2.6.1.42), encoded by Hanpo2_15169. PMID 8798704. KEGG R02199.
- 2-oxoglutarate + L-valine <-> 3-methyl-2-oxobutanoate + L-glutamate in the mitochondrion. valine transaminase, mitochondiral (EC 2.6.1.42), encoded by Hanpo2_15169. PMID 9748245. KEGG R01214.
- 2-oxoglutarate + gamma-aminobutyrate -> L-glutamate + succinic semialdehyde in the cytoplasm. 4-aminobutyrate transaminase (EC 2.6.1.19), encoded by Hanpo2_92900. PMID 10590462. KEGG R01648.
- 3-oxooctadecanoyl-CoA + CoA -> acetyl-CoA + palmitoyl-CoA in the peroxisome. acetyl-CoA C-acyltransferase (palmitoyl-CoA) (EC 2.3.1.16), encoded by Hanpo2_16634 or Hanpo2_93183.
- 3-oxohexacosanoyl-CoA + CoA -> acetyl-CoA + tetracosanoyl-CoA in the peroxisome. acetyl-CoA C-acyltransferase (tetracosanoyl-CoA) (EC 2.3.1.16), encoded by Hanpo2_16634 or Hanpo2_93183.
- 3-oxopalmitoyl-CoA + CoA -> acetyl-CoA + myristoyl-CoA in the peroxisome. acetyl-CoA C-acyltransferase (myristoyl-CoA) (EC 2.3.1.16), encoded by Hanpo2_16634 or Hanpo2_93183. KEGG R03991.
- 2 acetyl-CoA <-> acetoacetyl-CoA + CoA in the cytoplasm. acetyl-CoA C-acetyltransferase (EC 2.3.1.9), encoded by Hanpo2_16634.
- acetoacetyl-CoA + acetyl-CoA + H2O -> 3-hydroxy-3-methylglutaryl-CoA + CoA + H+ in the cytoplasm. hydroxymethylglutaryl CoA synthase (EC 2.3.3.10), encoded by Hanpo2_16399. KEGG R01978.
- 3-oxotetradecanoyl-CoA + CoA -> acetyl-CoA + lauroyl-CoA in the peroxisome. acetyl-CoA C-acyltransferase (lauroyl-CoA) (EC 2.3.1.16), encoded by Hanpo2_16634 or Hanpo2_93183. KEGG R03858.
- 3-oxodecanoyl-CoA + CoA -> acetyl-CoA + octanoyl-CoA in the peroxisome. acetyl-CoA C-acyltransferase (octanoyl-CoA) (EC 2.3.1.16), encoded by Hanpo2_16634 or Hanpo2_93183. KEGG R03778.
- 3-oxolauroyl-CoA + CoA -> acetyl-CoA + decanoyl-CoA in the peroxisome. acetyl-CoA C-acyltransferase (decanoyl-CoA) (EC 2.3.1.16), encoded by Hanpo2_16634 or Hanpo2_93183. KEGG R04742.
- acetaldehyde + H2O + NADP(+) -> acetate + 2 H+ + NADPH in the cytoplasm. aldehyde dehydrogenase (acetaldehyde, NADP) (EC 1.2.1.4), encoded by Hanpo2_16609 or Hanpo2_16764 or Hanpo2_50694 or Hanpo2_92047 or Hanpo2_92307 or Hanpo2_94101. PMID 15256563. KEGG R00711.
- acetaldehyde + H2O + NAD -> acetate + 2 H+ + NADH in the mitochondrion. aldehyde dehydrogenase (acetylaldehyde, NAD) (EC 1.2.1.5), encoded by Hanpo2_16764 or Hanpo2_50694 or Hanpo2_92047 or Hanpo2_92307 or Hanpo2_94101. PMID 15256563. KEGG R00710.
- acetaldehyde + H2O + NADP(+) -> acetate + 2 H+ + NADPH in the mitochondrion. aldehyde dehydrogenase (acetylaldehyde, NADP) (EC 1.2.1.5), encoded by Hanpo2_16609 or Hanpo2_16656 or Hanpo2_16764 or Hanpo2_50694 or Hanpo2_92047 or Hanpo2_92307 or Hanpo2_94101. PMID 15256563. KEGG R00711.
- H2O + indol-3-ylacetaldehyde + NAD -> 2 H+ + indole-3-acetate + NADH in the mitochondrion. aldehyde dehydrogenase (indole-3-acetaldehyde, NAD) (EC 1.2.1.5), encoded by Hanpo2_16764 or Hanpo2_50694 or Hanpo2_92047 or Hanpo2_92307 or Hanpo2_94101. KEGG R02678.
- H2O + indol-3-ylacetaldehyde + NADP(+) -> 2 H+ + indole-3-acetate + NADPH in the cytoplasm. aldehyde dehydrogenase (indole-3-acetaldehyde, NADP) (EC 1.2.1.4), encoded by Hanpo2_16609 or Hanpo2_16764 or Hanpo2_50694 or Hanpo2_92047 or Hanpo2_92307 or Hanpo2_94101.
- H2O + indol-3-ylacetaldehyde + NADP(+) -> 2 H+ + indole-3-acetate + NADPH in the mitochondrion. aldehyde dehydrogenase (indole-3-acetaldehyde, NADP) (EC 1.2.1.5), encoded by Hanpo2_16609 or Hanpo2_16656 or Hanpo2_16764 or Hanpo2_50694 or Hanpo2_92047 or Hanpo2_92307 or Hanpo2_94101. PMID 9675847.
- 4-aminobutanal + H2O + NAD -> gamma-aminobutyrate + 2 H+ + NADH in the mitochondrion. Aminobutyraldehyde dehydrogenase (EC 1.2.1.5), encoded by Hanpo2_16764 or Hanpo2_50694 or Hanpo2_92047 or Hanpo2_92307 or Hanpo2_94101. KEGG R02549.
- L-glycine + NAD + THF -> 5,10-methylenetetrahydrofolate + ammonium + CO2 + NADH in the mitochondrion. glycine cleavage system (EC 1.4.4.2, 1.8.1.4, 2.1.2.10), encoded by OLD_sce_YAL044C and Hanpo2_15592 and Hanpo2_91309 and Hanpo2_15589.
- CoA + NAD + pyruvate -> acetyl-CoA + CO2 + NADH in the mitochondrion. pyruvate dehydrogenase (EC 1.2.4.1, 1.8.1.4, 2.3.1.12), encoded by (Hanpo2_15670 and Hanpo2_16822 and Hanpo2_91309 and Hanpo2_16409 and Hanpo2_15951) or OLD_rhto_RHTO_03059. PMID 8433986. KEGG R00209.
- 2 acetyl-CoA <-> acetoacetyl-CoA + CoA in the mitochondrion. acetyl-CoA C-acetyltransferase (EC 2.3.1.9), encoded by Hanpo2_16634.
- acetoacetyl-CoA + acetyl-CoA + H2O -> 3-hydroxy-3-methylglutaryl-CoA + CoA + H+ in the mitochondrion. hydroxymethylglutaryl CoA synthase (EC 2.3.3.10), encoded by Hanpo2_16399. KEGG R01978.
- 5,10-methenyl-THF + H2O -> 5-formyltetrahydrofolic acid + H+ in the mitochondrion. tetrahydrofolate aminomethyltransferase (EC 1.4.4.2, 1.8.1.4, 2.1.2.10), encoded by OLD_sce_YAL044C and Hanpo2_15592 and Hanpo2_91309 and Hanpo2_15589.
- CoA + acetoacetyl-CoA -> 2 acetyl-CoA in the peroxisome. acetyl-CoA C-acyltransferase (acetyl-CoA) (EC 2.3.1.16), encoded by Hanpo2_16634 or Hanpo2_93183. PMID 12697341.
- CoA + 3-oxohexanoyl-CoA -> acetyl-CoA + butanoyl-CoA in the peroxisome. acetyl-CoA C-acyltransferase (butanoyl-CoA) (EC 2.3.1.16), encoded by Hanpo2_16634 or Hanpo2_93183. PMID 12697341.
- CoA + 3-oxooctanoyl-CoA -> acetyl-CoA + hexanoyl-CoA in the peroxisome. acetyl-CoA C-acyltransferase (hexanoyl-CoA) (EC 2.3.1.16), encoded by Hanpo2_16634 or Hanpo2_93183. PMID 12697341.
- CoA + 3-oxoicosanoyl-CoA -> acetyl-CoA + stearoyl-CoA in the peroxisome. acetyl-CoA C-acyltransferase (stearoyl-CoA) (EC 2.3.1.16), encoded by Hanpo2_16634 or Hanpo2_93183. PMID 12697341.
- CoA + 3-oxodocosanoyl-CoA -> acetyl-CoA + icosanoyl-CoA in the peroxisome. acetyl-CoA C-acyltransferase (icosanoyl-CoA) (EC 2.3.1.16), encoded by Hanpo2_16634 or Hanpo2_93183. PMID 12697341.
- CoA + 3-oxotetracosanoyl-CoA -> acetyl-CoA + docosanoyl-CoA in the peroxisome. acetyl-CoA C-acyltransferase (docosanoyl-CoA) (EC 2.3.1.16), encoded by Hanpo2_16634 or Hanpo2_93183. PMID 12697341.
- CoA + 3-oxo-cis-hexadec-9-enoyl-CoA -> acetyl-CoA + cis-tetradec-7-enoyl-CoA in the peroxisome. acetyl-CoA C-acyltransferase (cis-tetradec-7-enoyl-CoA) (EC 2.3.1.16), encoded by Hanpo2_16634 or Hanpo2_93183. PMID 12697341.
- CoA + 3-oxo-cis-tetradec-7-enoyl-CoA -> acetyl-CoA + cis-dodec-5-enoyl-CoA in the peroxisome. acetyl-CoA C-acyltransferase (cis-dodec-5-enoyl-CoA) (EC 2.3.1.16), encoded by Hanpo2_16634 or Hanpo2_93183. PMID 12697341.
- CoA + 3-oxo-cis-dodec-5-enoyl-CoA -> acetyl-CoA + cis-dec-3-enoyl-CoA in the peroxisome. acetyl-CoA C-acyltransferase (cis-dec-3-enoyl-CoA) (EC 2.3.1.16), encoded by Hanpo2_16634 or Hanpo2_93183. PMID 12697341.
- CoA + 3-oxo-cis-octadec-9-enoyl-CoA -> acetyl-CoA + cis-hexadec-7-enoyl-CoA in the peroxisome. acetyl-CoA C-acyltransferase (cis-hexadec-7-enoyl-CoA) (EC 2.3.1.16), encoded by Hanpo2_16634 or Hanpo2_93183. PMID 12697341.
- CoA + 3-oxo-cis-hexadec-7-enoyl-CoA -> acetyl-CoA + cis-tetradec-5-enoyl-CoA in the peroxisome. acetyl-CoA C-acyltransferase (cis-tetradec-5-enoyl-CoA) (EC 2.3.1.16), encoded by Hanpo2_16634 or Hanpo2_93183. PMID 12697341.
- CoA + 3-oxo-cis-tetradec-5-enoyl-CoA -> acetyl-CoA + cis-dodec-3-enoyl-CoA in the peroxisome. acetyl-CoA C-acyltransferase (cis-dodec-3-enoyl-CoA) (EC 2.3.1.16), encoded by Hanpo2_16634 or Hanpo2_93183. PMID 12697341.
- H+ + L-glycine + lipoamide -> CO2 + S(8)-aminomethyldihydrolipoamide in the mitochondrion. glycine-cleavage complex (lipoamide) (EC 1.4.4.2, 1.8.1.4, 2.1.2.10), encoded by OLD_sce_YAL044C and Hanpo2_15592 and Hanpo2_91309 and Hanpo2_15589.
- S(8)-aminomethyldihydrolipoamide + THF -> 5,10-methylenetetrahydrofolate + ammonium + dihydrolipoamide in the mitochondrion. glycine-cleavage system (lipoamide) (EC 1.4.4.2, 1.8.1.4, 2.1.2.10), encoded by OLD_sce_YAL044C and Hanpo2_15592 and Hanpo2_91309 and Hanpo2_15589.
- dihydrolipoamide + NAD -> H+ + lipoamide + NADH in the mitochondrion. glycine-cleavage complex (lipoamide) (EC 1.2.4.2, 1.4.4.2, 1.8.1.4, 2.1.2.10, 2.3.1.61), encoded by (OLD_sce_YAL044C and Hanpo2_15592 and Hanpo2_91309 and Hanpo2_15589) or (Hanpo2_17478 and Hanpo2_91309 and Hanpo2_17421). KEGG R01698.
- 2-oxoglutarate + H+ + lipoamide -> CO2 + S(8)-succinyldihydrolipoamide in the mitochondrion. oxoglutarate dehydrogenase (lipoamide) (EC 1.2.4.2, 1.8.1.4, 2.3.1.61), encoded by Hanpo2_17478 and Hanpo2_91309 and Hanpo2_17421. PMID 10224250.
- CoA + S(8)-succinyldihydrolipoamide -> dihydrolipoamide + succinyl-CoA in the mitochondrion. oxoglutarate dehydrogenase (dihydrolipoamide S-succinyltransferase) (EC 1.2.4.2, 1.8.1.4, 2.3.1.61), encoded by Hanpo2_17478 and Hanpo2_91309 and Hanpo2_17421. PMID 2178788.
- H+ + L-glycine + lipoylprotein -> CO2 + S(8)-aminomethyldihydrolipoylprotein in the mitochondrion. glycine-cleavage complex (lipoylprotein) (EC 1.4.4.2, 1.8.1.4, 2.1.2.10), encoded by OLD_sce_YAL044C and Hanpo2_15592 and Hanpo2_91309 and Hanpo2_15589. KEGG R03425.
- S(8)-aminomethyldihydrolipoylprotein + THF -> 5,10-methylenetetrahydrofolate + ammonium + dihydrolipoylprotein in the mitochondrion. glycine-cleavage complex (lipoylprotein) (EC 1.4.4.2, 1.8.1.4, 2.1.2.10), encoded by OLD_sce_YAL044C and Hanpo2_15592 and Hanpo2_91309 and Hanpo2_15589.
- dihydrolipoylprotein + NAD -> H+ + lipoylprotein + NADH in the mitochondrion. glycine-cleavage complex (lipoylprotein) (EC 1.4.4.2, 1.8.1.4, 2.1.2.10), encoded by OLD_sce_YAL044C and Hanpo2_15592 and Hanpo2_91309 and Hanpo2_15589. KEGG R03815.